Reaction: trans-glutaconate (MNXM733969) [side 1] = trans-glutaconate (MNXM733969) [side 2]
Mass and charge balanced. Transport between compartments.
Compounds:
- trans-glutaconate (MNXM733969; chebi:36460), C5H4O4, charge -2, SMILES O=C([O-])/C=C/CC(=O)[O-]

The same reaction in each source database:
- BiGG: Glutaconate [model boundary] = Glutaconate [extracellular]
- BiGG: Glutaconate [extracellular] = Glutaconate [cytosol]
- BiGG: Glutaconate [cytosol] = Glutaconate [mitochondrion]
- VMH: Glutaconate [cytosol] => Glutaconate [extracellular]
- VMH: Glutaconate [mitochondrion] => Glutaconate [cytosol]

Names: Exchange of Glutaconate; Transport of Glutaconate, Extracellular; Transport of Glutaconate, Mitochondrial

Source identifiers: BiGG EX_glutcon_e, BiGG GLUTCONte, BiGG GLUTCONtm, VMH GLUTCONte, VMH GLUTCONtm
MetaNetX MNXR156784
